Automatic matches of the figure's words to Homo sapiens gene names (unchecked): CUL3, KEAP1, NOS2, HMOX1, SRXN1

Caption: Antioxidant mechanism of the NRF2 pathway. Under basal conditions, the NRF2 transcription factor is sequestered and polyubiquitinated by the KEAP1/CUL3 complex, ensuring its degradation. ROS are able to inhibit this association, leading to NRF2 stabilization and accumulation. NRF is then translocated into the nucleus where it upregulates a series of genes involved in the antioxidant response. The NRF2-KEAP1/CUL3 complex can also be destabilized by antioxidant molecules, metabolites (e.g. itaconate), and even by autophagic mediators, whereas NO production may induce the NRF2 pathway as an adaptive response.
Paper: Self-defense of macrophages against oxidative injury: Fighting for their own survival. László Virág, et al. Redox Biol. 2019 Sep;26:101261. PMC6614175, F4
Pathway figure: Antioxidant mechanism of the NRF2 pathway
